Candidate Homo sapiens genes, from OCR of the figure and alias matching: PC, SMO, IL3

Caption: A. In the absence of the hedgehog (Hh) ligand, patch (Ptch) constitutively inhibits smoothened (Smo). This prevents the dissociation of the transcription factor Gli with its inhibitor Sufu, and allows Gli sequential phosphorylation by protein kinase A (PKA), casein kinase-1 (CK1) and glycogen synthase kinase-3 (GSK). Phosphorylated Gli is ubiquitinated through the action of transducin repeat containing protein (β-TrCP), which targets Gli to proteasomal degradation. The net result is the repressor form of Gli (Gli-R), which inhibits transcription of Gli-target genes.B. In the presence of Hh ligand, the Hh-Ptch complex is internalized and degraded. This removes the inhibitory effect of Ptch on Smo, and allows Smo entry into the primary cilium (PC). To become activated Smo is then phosphorylated through the action of CK1 and G-protein-couples receptor kinase-2 (GRK2). This allows the entry of the complex Sufu-Gli into the PC. At the tip of the PC, Sufu dissociates from Gli. Gli then returns to the cytoplasm where it undergoes partial degradation in the proteasome in an activated form. Activated Gli enters the nucleus, where it mediates transcription of Gli-target genes.
Paper: The hedgehog pathway in nonalcoholic fatty liver disease. Mariana Verdelho Machado, et al. Crit Rev Biochem Mol Biol. 2018 Jun;53(3):264-278. PMC6033520, F1
Pathway figure: Hedgehog pathway in nonalcoholic fatty liver disease
